MNXR206650: reaction in the MetaNetX namespace

Reaction: NADH + 3-oxo-4(R),8-dimethyl-nonanoyl-CoA + H(+) = 3(S)-hydroxy-4(R),8-dimethyl-nonanoyl-CoA + NAD(+)
Mass and charge balanced.

The same reaction in each source database:
- VMH RE3177M: Nicotinamide adenine dinucleotide + 3(S)-hydroxy-4(R),8-dimethyl-nonanoyl-CoA => h + Nicotinamide adenine dinucleotide - reduced + 3-oxo-4(R),8-dimethyl-nonanoyl-CoA
